Poxviridae cell surface-binding protein
KEGG ortholog K25963
Symbol: D8L

[Pathways]
  Virion - Orthopoxvirus (map03268)

[Functional classification]
  KEGG Orthology (KO) > Brite Hierarchies > Viral protein families > Viral proteins
  Viral proteins > dsDNA viruses > Poxviridae

[References]
  Hsiao JC et al. Vaccinia virus envelope D8L protein binds to cell surface chondroitin sulfate and mediates the adsorption of intracellular mature virions to cells. J Virol 73:8750-61 (1999) doi:10.1128/JVI.73.10.8750-8761.1999
